# Nr3c2 (nuclear receptor subfamily 3, group C, member 2)

Organism: Mus musculus
Source: TRRUST v2
Content: regulatory links found by sentence-based text mining and checked by hand

Activated targets (1):
- Scnn1a (sodium channel, nonvoltage-gated 1 alpha): PMID 24026182

Repressed targets (1):
- Mllt3 (myeloid/lymphoid or mixed-lineage leukemia; translocated to, 3): PMID 24026182

Targets, direction not stated (5):
- Tns1 (tensin 1): PMID 24491541
- Sgk1 (serum/glucocorticoid regulated kinase 1): PMID 24491541
- Fkbp5 (FK506 binding protein 5): PMID 24491541
- Tsc22d3 (TSC22 domain family, member 3): PMID 24491541
- Rasl12 (RAS-like, family 12): PMID 24491541
